Reaction: D-glucopyranose 1-phosphate (MNXM1364212) [side 1] + phosphate (MNXM9) [side 2] = D-glucopyranose 1-phosphate (MNXM1364212) [side 2] + phosphate (MNXM9) [side 1]
Mass and charge balanced. Transport between compartments.
Compounds:
- D-glucopyranose 1-phosphate (MNXM1364212; chebi:57629), C6H11O9P, charge -2, SMILES O=P([O-])([O-])OC1O[C@H](CO)[C@@H](O)[C@H](O)[C@H]1O
- phosphate (MNXM9; chebi:43474), HO4P, charge -2, SMILES [H]OP(=O)([O-])[O-]

The same reaction in each source database:
- BiGG: Phosphate [cytosol] + D-Glucose 1-phosphate [chloroplast] = D-Glucose 1-phosphate [cytosol] + Phosphate [chloroplast]

Names: Glucose 1-phosphate:pi antiporter, chloroplast

Source identifiers: BiGG G1P_pi_th
MetaNetX MNXR99847
